Secondary Metabolites: Histidine biosynthesis (PW000984)

Organism: Escherichia coli K-12 MG1655
Source: ECMDB

Proteins:
1-(5-phosphoribosyl)-5-[(5-phosphoribosylamino)methylideneamino] imidazole-4-carboxamide isomerase (hisA, b2024, P10371); ATP phosphoribosyltransferase (hisG, b2019, P60757); Histidine biosynthesis bifunctional protein hisB (hisB, b2022, P06987); Histidine biosynthesis bifunctional protein hisIE (hisI, b2026, P06989); Histidinol dehydrogenase (hisD, b2020, P06988); Histidinol-phosphate aminotransferase (hisC, b2021, P06986); Imidazole glycerol phosphate synthase subunit hisF (hisF, b2025, P60664); Imidazole glycerol phosphate synthase subunit hisH (hisH, b2023, P60595)

Metabolites:
5-Amino-4-imidazolecarboxyamide; AICAR; D-Erythro-imidazole-glycerol-phosphate; Hydrogen ion; Imidazole acetol-phosphate; L-Glutamate; L-Glutamine; L-Histidine; L-Histidinol; L-histidinol-phosphate; NAD; NADH; Oxoglutaric acid; Phosphate; Phosphoribosyl pyrophosphate; Phosphoribosyl-AMP; Phosphoribosyl-ATP; PhosphoribosylformiminoAICAR-phosphate; Phosphoribulosylformimino-AICAR-P; Pyrophosphate; Water

Reactions of these enzymes among the pathway's metabolites:
1. Phosphoribosyl pyrophosphate + Hydrogen ion => Pyrophosphate + Phosphoribosyl-ATP; enzyme: ATP phosphoribosyltransferase (hisG)
2. Phosphoribosyl-ATP + Water => Hydrogen ion + Pyrophosphate + Phosphoribosyl-AMP; enzyme: Histidine biosynthesis bifunctional protein hisIE (hisI)
3. D-Erythro-imidazole-glycerol-phosphate => Water + Imidazole acetol-phosphate; enzyme: Histidine biosynthesis bifunctional protein hisB (hisB)
4. L-histidinol-phosphate + Water => Phosphate + L-Histidinol; enzyme: Histidine biosynthesis bifunctional protein hisB (hisB)